Acot9 (MGI:MGI:1928939)
GO-CAM causal activity model. Organism: Mus musculus.

Annotated activities:
- Acot9 has fatty acyl-CoA hydrolase activity [direct assay: PMID 10383425]
Other statements:
- Acot9 (located in mitochondrion) [high throughput direct assay: PMID 18614015]